Organism: Homo sapiens
Source: CellChatDB, pathway

Members (10):
F2R, F2RL1, KLK1, KLK14, KLK2, KLK4, KLK5, KLK6, KLK7, KLK8

Category: KLK